Increased the early premature depolarizations during repolarization leads to Increased incidence of cardiovascular morbidity and mortality in the general population
Key event relationship 3412, AOP-Wiki
Upstream event: Increased the early premature depolarizations during repolarization
Downstream event: Increased incidence of cardiovascular morbidity and mortality in the general population

Part of:
- Cardiac ion channels blockade  leading to  increased incidence of cardiovascular morbidity and mortality (AOP 519)